Mechanistic scheme summarizing the anti-inflammatory effect of KMU-1170
KMU-1170, a Novel Multi-Protein Kinase Inhibitor, Suppresses Inflammatory Signal Transduction in THP-1 Cells and Human Osteoarthritic Fibroblast-Like Synoviocytes by Suppressing Activation of NF-κB and NLRP3 Inflammasome Signaling Pathway. Hye Suk Baek, et al. Int J Mol Sci. 2021 Feb;22(3):1194. PMC7865241, F7

Mechanistic scheme summarizing the anti-inflammatory effect of KMU-1170. LPS, lipopolysaccharide; TLR4, toll-like receptor 4; MyD88, myeloid differentiation factor 88; TAK1, transforming growth factor-β-activated kinase 1; IKK, inhibitor NF-κB kinase; MAPKs, mitogen-activated protein kinases; NF-κB, nuclear factor-κB; iNOS, inducible nitric oxide synthase; COX-2, cyclooxygenase-2; TNF-α, tumor necrosis factor-α; IL-1β, interleukin-1β; NLRP3, NOD-like receptor family, pyrin domain containing 3; ASC, apoptosis-associated speck-like protein containing a CARD.

Possible Homo sapiens genes, matched automatically to the figure's text: TLR4, MYD88, NLRP3, IL1B
